jujuboside A
Homo sapiens, Comparative Toxicogenomics Database, MeSH C087808

Interactions in context:
- Ditiocarb inhibits the reaction [YY1 protein inhibits the reaction [jujuboside A inhibits the reaction [Fatty Acids, Nonesterified promotes the reaction [Glucose results in decreased expression of ACOX1 protein]]]] (PMID 39059604)
- jujuboside A inhibits the reaction [Fatty Acids, Nonesterified promotes the reaction [Glucose results in decreased expression of ACOX1 protein]] (PMID 39059604)
- YY1 protein inhibits the reaction [jujuboside A inhibits the reaction [Fatty Acids, Nonesterified promotes the reaction [Glucose results in decreased expression of ACOX1 protein]]] (PMID 39059604)
- Ditiocarb inhibits the reaction [YY1 protein inhibits the reaction [jujuboside A inhibits the reaction [Fatty Acids, Nonesterified promotes the reaction [Glucose results in decreased expression of CPT1A protein]]]] (PMID 39059604)
- jujuboside A inhibits the reaction [Fatty Acids, Nonesterified promotes the reaction [Glucose results in decreased expression of CPT1A protein]] (PMID 39059604)
- YY1 protein inhibits the reaction [jujuboside A inhibits the reaction [Fatty Acids, Nonesterified promotes the reaction [Glucose results in decreased expression of CPT1A protein]]] (PMID 39059604)
- jujuboside A inhibits the reaction [Fatty Acids, Nonesterified promotes the reaction [Glucose results in increased expression of CYP2E1 protein]] (PMID 39059604)
- Ditiocarb inhibits the reaction [YY1 protein inhibits the reaction [jujuboside A inhibits the reaction [Fatty Acids, Nonesterified promotes the reaction [Glucose results in increased expression of GPT protein]]]] (PMID 39059604)
- jujuboside A inhibits the reaction [Fatty Acids, Nonesterified promotes the reaction [Glucose results in increased expression of GPT protein]] (PMID 39059604)
- YY1 protein inhibits the reaction [jujuboside A inhibits the reaction [Fatty Acids, Nonesterified promotes the reaction [Glucose results in increased expression of GPT protein]]] (PMID 39059604)
- Ditiocarb inhibits the reaction [YY1 protein inhibits the reaction [jujuboside A inhibits the reaction [[Fatty Acids, Nonesterified co-treated with Glucose] results in increased expression of IL1B protein]]] (PMID 39059604)
- jujuboside A inhibits the reaction [[Fatty Acids, Nonesterified co-treated with Glucose] results in increased expression of IL1B protein] (PMID 39059604)
- YY1 protein inhibits the reaction [jujuboside A inhibits the reaction [[Fatty Acids, Nonesterified co-treated with Glucose] results in increased expression of IL1B protein]] (PMID 39059604)
- Ditiocarb inhibits the reaction [YY1 protein inhibits the reaction [jujuboside A inhibits the reaction [[Fatty Acids, Nonesterified co-treated with Glucose] results in increased expression of IL6 protein]]] (PMID 39059604)
- jujuboside A inhibits the reaction [[Fatty Acids, Nonesterified co-treated with Glucose] results in increased expression of IL6 protein] (PMID 39059604)
- YY1 protein inhibits the reaction [jujuboside A inhibits the reaction [[Fatty Acids, Nonesterified co-treated with Glucose] results in increased expression of IL6 protein]] (PMID 39059604)
- Ditiocarb inhibits the reaction [YY1 protein inhibits the reaction [jujuboside A inhibits the reaction [[Glucose co-treated with Fatty Acids, Nonesterified] results in decreased expression of PPARA protein]]] (PMID 39059604)
- jujuboside A inhibits the reaction [[Glucose co-treated with Fatty Acids, Nonesterified] results in decreased expression of PPARA protein] (PMID 39059604)
- YY1 protein inhibits the reaction [jujuboside A inhibits the reaction [[Glucose co-treated with Fatty Acids, Nonesterified] results in decreased expression of PPARA protein]] (PMID 39059604)
- jujuboside A inhibits the reaction [[Fatty Acids, Nonesterified co-treated with Glucose] results in increased expression of TNF protein] (PMID 39059604)
- YY1 protein inhibits the reaction [jujuboside A inhibits the reaction [[Fatty Acids, Nonesterified co-treated with Glucose] results in increased expression of TNF protein]] (PMID 39059604)
- jujuboside A inhibits the reaction [[Glucose co-treated with Fatty Acids, Nonesterified] results in increased expression of YY1 protein] (PMID 39059604)

Effects on cell and tissue processes:
- jujuboside A inhibits the reaction [[Fatty Acids, Nonesterified co-treated with Glucose] results in decreased cellular metabolic process], in Hep G2 Cells (PMID 39059604)
- Ditiocarb inhibits the reaction [YY1 protein inhibits the reaction [jujuboside A inhibits the reaction [[[Fatty Acids, Nonesterified co-treated with Glucose] affects cholesterol metabolic process] which results in increased abundance of Cholesterol]]], in Hep G2 Cells (PMID 39059604)
- jujuboside A inhibits the reaction [[[Fatty Acids, Nonesterified co-treated with Glucose] affects cholesterol metabolic process] which results in increased abundance of Cholesterol], in Hep G2 Cells (PMID 39059604)
- YY1 protein inhibits the reaction [jujuboside A inhibits the reaction [[[Fatty Acids, Nonesterified co-treated with Glucose] affects cholesterol metabolic process] which results in increased abundance of Cholesterol]], in Hep G2 Cells (PMID 39059604)
- Ditiocarb inhibits the reaction [YY1 protein inhibits the reaction [jujuboside A inhibits the reaction [[[Glucose co-treated with Fatty Acids, Nonesterified] affects glutathione metabolic process] which results in decreased abundance of Glutathione]]], in Hep G2 Cells (PMID 39059604)
- jujuboside A inhibits the reaction [[[Glucose co-treated with Fatty Acids, Nonesterified] affects glutathione metabolic process] which results in decreased abundance of Glutathione], in Hep G2 Cells (PMID 39059604)
- YY1 protein inhibits the reaction [jujuboside A inhibits the reaction [[[Glucose co-treated with Fatty Acids, Nonesterified] affects glutathione metabolic process] which results in decreased abundance of Glutathione]], in Hep G2 Cells (PMID 39059604)
- Ditiocarb inhibits the reaction [YY1 protein inhibits the reaction [jujuboside A inhibits the reaction [Glucose promotes the reaction [Fatty Acids, Nonesterified results in increased lipid droplet formation]]]], in Hep G2 Cells (PMID 39059604)
- jujuboside A inhibits the reaction [[Fatty Acids, Nonesterified co-treated with Glucose] results in increased lipid droplet formation], in Hep G2 Cells (PMID 39059604)
- jujuboside A inhibits the reaction [Glucose promotes the reaction [Fatty Acids, Nonesterified results in increased lipid droplet formation]], in Hep G2 Cells (PMID 39059604)
- YY1 protein inhibits the reaction [jujuboside A inhibits the reaction [Glucose promotes the reaction [Fatty Acids, Nonesterified results in increased lipid droplet formation]]], in Hep G2 Cells (PMID 39059604)
- Ditiocarb inhibits the reaction [YY1 protein inhibits the reaction [jujuboside A inhibits the reaction [[[Glucose co-treated with Fatty Acids, Nonesterified] results in increased lipid oxidation] which results in increased abundance of Malondialdehyde]]], in Hep G2 Cells (PMID 39059604)
- jujuboside A inhibits the reaction [[[Glucose co-treated with Fatty Acids, Nonesterified] results in increased lipid oxidation] which results in increased abundance of Malondialdehyde], in Hep G2 Cells (PMID 39059604)
- YY1 protein inhibits the reaction [jujuboside A inhibits the reaction [[[Glucose co-treated with Fatty Acids, Nonesterified] results in increased lipid oxidation] which results in increased abundance of Malondialdehyde]], in Hep G2 Cells (PMID 39059604)
- jujuboside A inhibits the reaction [[[Glucose co-treated with Fatty Acids, Nonesterified] results in increased reactive oxygen species metabolic process] which results in increased abundance of Reactive Oxygen Species], in Hep G2 Cells (PMID 39059604)
- Ditiocarb inhibits the reaction [YY1 protein inhibits the reaction [jujuboside A inhibits the reaction [Fatty Acids, Nonesterified promotes the reaction [Glucose results in decreased superoxide dismutase activity]]]], in Hep G2 Cells (PMID 39059604)
- jujuboside A inhibits the reaction [Fatty Acids, Nonesterified promotes the reaction [Glucose results in decreased superoxide dismutase activity]], in Hep G2 Cells (PMID 39059604)
- YY1 protein inhibits the reaction [jujuboside A inhibits the reaction [Fatty Acids, Nonesterified promotes the reaction [Glucose results in decreased superoxide dismutase activity]]], in Hep G2 Cells (PMID 39059604)
- Ditiocarb inhibits the reaction [YY1 protein inhibits the reaction [jujuboside A inhibits the reaction [[[Fatty Acids, Nonesterified co-treated with Glucose] affects triglyceride metabolic process] which results in increased abundance of Triglycerides]]], in Hep G2 Cells (PMID 39059604)
- jujuboside A inhibits the reaction [[[Fatty Acids, Nonesterified co-treated with Glucose] affects triglyceride metabolic process] which results in increased abundance of Triglycerides], in Hep G2 Cells (PMID 39059604)
- YY1 protein inhibits the reaction [jujuboside A inhibits the reaction [[[Fatty Acids, Nonesterified co-treated with Glucose] affects triglyceride metabolic process] which results in increased abundance of Triglycerides]], in Hep G2 Cells (PMID 39059604)
